Transcription factor: Rxrb (retinoid X receptor beta)
Species: Mus musculus
Database: TRRUST v2
Content: regulatory links found by sentence-based text mining and checked by hand

Targets, direction not stated (1):
- Pcx (pyruvate carboxylase): PMID 15917242
